3-hydroxyanthranilate 3,4-dioxygenase (BNA1, UniProt P47096)

Organism: Saccharomyces cerevisiae S288C
EC: 1.13.11.6

Reactions catalysed:
3-Hydroxyanthranilic acid + Oxygen => Hydrogen Ion + 2-Amino-3-carboxymuconic acid semialdehyde

Function:
Catalyzes the oxidative ring opening of 3-hydroxyanthranilate to 2-amino-3-carboxymuconate semialdehyde, which spontaneously cyclizes to quinolinate.